Regulon: IscR regulon
Organism: Geobacter sulfurreducens PCA
Source: RegPrecise 3
Regulator type: Transcription factor
Regulation mode: activator (repressor)
Size: 5 genes in 2 operons
Method: comparative genomics reconstruction; positions are relative to the first gene's start codon
Biological process: Iron-sulfur cluster biogenesis
Effector: Iron-sulfur cluster redox state
Regulator family: Rrf2
Regulator locus tag: GSU2571
Regulog: IscR - Desulfuromonadales

Regulated operons:
- iscU-iscS. Site: ATACCTGACAATTTTGCTATAGTAT at -59 (score 6.4). Genes: iscU (GSU2012): Iron-sulfur cluster assembly scaffold protein IscU; iscS (GSU2011): Cysteine desulfurase (EC 2.8.1.7), IscS subfamily.
- cysE-iscR-iscS. Site: GAAGTTGACAAAAATTGTAGGGTAT at -130 (score 6.5). Genes: cysE (GSU2572): Serine acetyltransferase (EC 2.3.1.30); iscR (GSU2571): Iron-sulfur cluster regulator IscR; iscS (GSU2570): Cysteine desulfurase (EC 2.8.1.7), IscS subfamily.
